Enzyme: L-tyrosine isonitrile desaturase
EC 1.14.20.9
Class: Oxidoreductases > Acting on paired donors, with incorporation or reduction of molecular oxygen > With 2-oxoglutarate as one donor, and the other dehydrogenated
Systematic name: (2S)-3-(4-hydroxyphenyl)-2-isocyanopropanoate,2-oxoglutarate:oxygen oxidoreductase
Also called: pvcB (gene name)

Reaction:
(2S)-3-(4-hydroxyphenyl)-2-isocyanopropanoate + 2-oxoglutarate + O2 = (2E)-3-(4-hydroxyphenyl)-2-isocyanoprop-2-enoate + succinate + CO2 + H2O

Reactions in KEGG:
(2S)-3-(4-Hydroxyphenyl)-2-isocyanopropanoate + 2-Oxoglutarate + Oxygen <=> (2E)-3-(4-Hydroxyphenyl)-2-isocyanoprop-2-enoate + Succinate + CO2 + H2O (R12081)

Substrates:
(2S)-3-(4-hydroxyphenyl)-2-isocyanopropanoate; 2-oxoglutarate; O2

Products:
(2E)-3-(4-hydroxyphenyl)-2-isocyanoprop-2-enoate; succinate; CO2; H2O

Pathways:
Biosynthesis of various other secondary metabolites (map00997)

Comment:
The enzyme is a member of the Fe2+, 2-oxoglutarate-dependent oxygenases and requires Fe2+. It has been characterized from bacteria that form the isonitrile-functionalized compound paerucumarin. cf. EC 1.14.20.10, L-tyrosine isonitrile desaturase/decarboxylase.

Orthologs:
L-tyrosine isonitrile desaturase/decarboxylase (pvcB, K22874)

History:
EC 1.14.20.9 created 2018

References:
Clarke-Pearson MF and Brady SF. Paerucumarin, a new metabolite produced by the pvc gene cluster from Pseudomonas  aeruginosa. J Bacteriol 190:6927-30 (2008) PMID:18689486
Drake EJ and Gulick AM. Three-dimensional structures of Pseudomonas aeruginosa PvcA and PvcB, two proteins involved in the synthesis of 2-isocyano-6,7-dihydroxycoumarin. J Mol Biol 384:193-205 (2008) PMID:18824174
Zhu J et al. Examining Reaction Specificity in PvcB, a Source of Diversity in Isonitrile-Containing Natural Products. Biochemistry 54:2659-69 (2015) PMID:25866990
